Organism: Homo sapiens

Steps, following the curated links (steps without a link are placed after those that make their inputs):

Step 1: L-serine + tetrahydrofolate ↔ glycine + 5,10-methylenetetrahydrofolate + H2O
Inputs: tetrahydrofolate + ser
Outputs: gly + H2O + 5,10-methylenetetrahydrofolate
Takes place in: cytosol
Catalysed by: SHMT (SHMT1) | SHMT (SHMT2) [mitochondrion] (EC 2.1.2.1)
Where:
  gly = glycine
PMID: 8999870
Followed by: step 2, step 4

Step 2: ATP + formate + tetrahydrofolate → ADP + 10-formyl-tetrahydrofolate + phosphate
Inputs: ATP + tetrahydrofolate + formate
Outputs: 10-formyl-tetrahydrofolate + ADP + phosphate
Takes place in: cytosol
Catalysed by: methenyltetrahydrofolate cyclohydrolase [multifunctional] | C1 tetrahydrofolate synthase cytoplasmic C1 THF synthase (HS16595-MONOMER) | Formyltetrahydrofolate synthetase (MTHFD1) [mitochondrion] | Monofunctional C1-tetrahydrofolate synthase, mitochondrial (MTHFD1L) | C1 tetrahydrofolate synthase cytoplasmic C1 THF synthase (HS17767-MONOMER) (EC 6.3.4.3)
C1-Tetrahydrofolate synthase (5,10-methylenetetrahydrofolate dehydrogenase-5,10-methenyl-tetrahydrofolate cyclohydrolase-10-formyltetrahydrofolate synthetase); supplies 1-carbon units by interconverting tetrahydrofolate compounds. Summary: This gene encodes a protein that possesses three distinct enzymatic activities, 5,10-methylenetetrahydrofolate dehydrogenase, 5,10-methenyltetrahydrofolate cyclohydrolase and 10-formyltetrahydrofolate synthetase. Each of these activities catalyzes one of three sequential reactions in the interconversion of 1-carbon derivatives of tetrahydrofolate, which are substrates for methionine, thymidylate, and de novo purine syntheses. The trifunctional enzymatic activities are conferred by two major domains, an aminoterminal portion containing the dehydrogenase and cyclohydrolase activities and a larger synthetase domain. (PMID 11125071)
Highly similar to C1-tetrahydrofolate synthases; may interconvert tetrahydrofolate compounds to supply one-carbon units; member of the formate-tetrahydrofolate ligase family; contains a tetrahydrofolate dehydrogenase/cyclohydrolase domain (PMID 11125071)
Where:
  methenyltetrahydrofolate cyclohydrolase [multifunctional] = complex of Formyltetrahydrofolate synthetase (MTHFD1)
PMID: 1881876, 2587219, 3528153, 2786332, 3053686, 2183217
Followed by: step 3

Step 3: L-glutamate + ATP + 10-formyl-tetrahydropteroyl-[gamma-Glu](n) → ADP + 10-formyl-tetrahydropteroyl-[gamma-Glu](n+1) + phosphate
Inputs: glt + ATP + an N10-formyl-tetrahydrofolate
Outputs: an N10-formyl-tetrahydrofolate + ADP + phosphate
Takes place in: cytosol
Catalysed by: FPGS (EC 6.3.2.17)
Where:
  an N10-formyl-tetrahydrofolate: any of 10-formyl-tetrahydrofolate

Step 4: L-glutamate + ATP + methylene-tetrahydropteroyl-[gamma-Glu](n) → ADP + methylene-tetrahydropteroyl-[gamma-Glu](n+1) + phosphate
Inputs: a 5,10-methylene-tetrahydrofolate + glt + ATP
Outputs: a 5,10-methylene-tetrahydrofolate + ADP + phosphate
Takes place in: cytosol
EC 6.3.2.17
Where:
  a 5,10-methylene-tetrahydrofolate: any of 5,10-methylenetetrahydrofolate

Step 5: L-glutamate + ATP + tetrahydropteroyl-[gamma-Glu](n) = ADP + tetrahydropteroyl-[gamma-Glu](n+1) + phosphate
Inputs: glt + ATP + a tetrahydrofolate-glutamate
Outputs: ADP + a tetrahydrofolate-glutamate + phosphate
Takes place in: cytosol
Catalysed by: FPGS (EC 6.3.2.17)
Where:
  a tetrahydrofolate-glutamate = tetrahydrofolyl-poly(glutamic acid) macromolecule

Participating genes (7): FPGS, HS16595-MONOMER, HS17767-MONOMER, MTHFD1, MTHFD1L, SHMT1, SHMT2

These steps make up the pathway: folate polyglutamylation
HumanCyc (Pathway Commons 12) PWY-2161